MNXR201129: reaction in the MetaNetX namespace

Reaction: adenosine 3',5'-bisphosphate + 17beta-estradiol 17-O-(3-sulfo-beta-D-glucuronate) + H(+) = 3'-phosphoadenylyl sulfate + 17beta-estradiol 17-O-(beta-D-glucuronate)
Mass and charge balanced.
Compounds:
- adenosine 3',5'-bisphosphate (MNXM1103458; chebi:58343), C10H11N5O10P2, charge -4, SMILES NC1=NC=NC2=C1N=CN2[C@@H]1O[C@H](COP(=O)([O-])[O-])[C@@H](OP(=O)([O-])[O-])[C@H]1O
- 17beta-estradiol 17-O-(3-sulfo-beta-D-glucuronate) (MNXM1372836; chebi:178096), C24H30O11S, charge -2, SMILES C[C@]12CC[C@@H]3C4=C(C=C(O)C=C4)CC[C@H]3[C@@H]1CC[C@@H]2O[C@@H]1O[C@H](C(=O)[O-])[C@@H](O)[C@H](OS(=O)(=O)[O-])[C@H]1O
- H(+) (MNXM1; mnx:PROTON), H, charge 1, SMILES [H+]
- 3'-phosphoadenylyl sulfate (MNXM1104555; chebi:58339), C10H11N5O13P2S, charge -4, SMILES NC1=NC=NC2=C1N=CN2[C@@H]1O[C@H](COP(=O)([O-])OS(=O)(=O)[O-])[C@@H](OP(=O)([O-])[O-])[C@H]1O
- 17beta-estradiol 17-O-(beta-D-glucuronate) (MNXM1107146; chebi:82961), C24H31O8, charge -1, SMILES C[C@]12CC[C@@H]3C4=C(C=C(O)C=C4)CC[C@H]3[C@@H]1CC[C@@H]2O[C@@H]1O[C@H](C(=O)[O-])[C@@H](O)[C@H](O)[C@H]1O

The same reaction in each source database:
- Rhea 68664: 17beta-estradiol 17-O-(beta-D-glucuronate) + 3'-phosphoadenylyl sulfate = 17beta-estradiol 17-O-(3-sulfo-beta-D-glucuronate) + adenosine 3',5'-bisphosphate + H(+)
